Signed pathway graph from BioCarta. Organism: Homo sapiens.

SUMO target protein activates or gives rise to (+) Sumo target protein/SUMO2/3; UBE2I; Sumo target protein/SUMO 1
SUMO1/SAE1/SAE2 is a complex of ATP, SAE1/SAE2, SUMO1
SUMO1/Ubc9 is a complex of SUMO1/SAE1/SAE2, UBE2I
SUMO1/Ubc9 activates or gives rise to (+) UBE2I; Sumo target protein/SUMO 1
Sumo target protein/SUMO 1 promotes (+) protein modification process (process)
SUMO2/3/SAE1/SAE2 is a complex of ATP, SAE1/SAE2, SUMO2/3
SUMO2/3/Ubc9 is a complex of UBE2I, SUMO2/3/SAE1/SAE2
SUMO2/3/Ubc9 activates or gives rise to (+) UBE2I; Sumo target protein/SUMO2/3
Sumo target protein/SUMO2/3SUMO2/3 is a complex of SUMO2/3/Ubc9, Sumo target protein/SUMO2/3
Sumo target protein/SUMO2/3/SUMO2/3/SUMO2/3 is a complex of SUMO2/3/Ubc9, Sumo target protein/SUMO2/3SUMO2/3
Sumo target protein/SUMO2/3/SUMO2/3/SUMO2/3/SUMO1 is a complex of Sumo target protein/SUMO2/3/SUMO2/3/SUMO2/3, SUMO1
Sumo target protein/SUMO2/3/SUMO2/3/SUMO2/3/SUMO1 promotes (+) protein modification process (process)
UBE2I is released or formed from Sumo target protein/SUMO2/3SUMO2/3, SUMO2/3/Ubc9, Sumo target protein/SUMO2/3
SAE1/SAE2 is a complex of SUMO1/SAE1/SAE2, UBE2I, SUMO2/3/SAE1/SAE2, UBA2, SAE1
AMP is released or formed from SUMO1, ATP, SAE1/SAE2, SUMO2/3

Genes (5): SAE1, SUMO1, SUMO2, UBA2, UBE2I

Pathway: basic mechanisms of sumoylation